Protein: NCF1 (neutrophil cytosolic factor 1)
Species: Homo sapiens
Database: PhosphoSitePlus regulatory sites
Protein type: EC 1.-.-.-; Oxidoreductase
UniProt: P14598

Modified sites with a known effect (10):
- S303 phosphorylation: RGAPPRRsSIRNAHS | domain NECFESHC | function: activity, induced; molecular association, regulation; enzymatic activity, induced | protein binding: CYBA (induced) | PMID 10559253; 12056906
- S304 phosphorylation: GAPPRRSsIRNAHSI | domain NECFESHC | function: activity, induced; molecular association, regulation; intracellular localization; enzymatic activity, induced | process: cell growth, induced; signaling pathway regulation | protein binding: CYBA (induced) | note: induces ROS production; LPS-induced activation of p38MAPK and ERK1/2 signaling pathways | PMID 10559253; 12056906; 20920494; 31736979; 33139577; 35108370
- S315 phosphorylation: AHSIHQRsRKRLSQD | domain NECFESHC | function: molecular association, regulation; enzymatic activity, induced | process: signaling pathway regulation | protein binding: CYBA (induced) | note: LPS-induced activation of p38MAPK and ERK1/2 signaling pathways | PMID 12056906; 31736979; 35108370
- S320 phosphorylation: QRSRKRLsQDAYRRN | domain NECFESHC | function: molecular association, regulation; enzymatic activity, induced | process: signaling pathway regulation | protein binding: CYBA (induced) | note: LPS-induced activation of p38MAPK and ERK1/2 signaling pathways | PMID 12056906; 31736979; 35108370
- S328 phosphorylation: QDAYRRNsVRFLQQR | domain NECFESHC | function: molecular association, regulation; intracellular localization; phosphorylation; enzymatic activity, induced | process: cell growth, induced; signaling pathway regulation | protein binding: CYBA (induced); ACTB (induced) | note: induces ROS production; LPS-induced activation of p38MAPK and ERK1/2 signaling pathways; induces NADPH oxidase activity, regulates Raf/MEK/ERK1/2/p47phox pathway; regulates ERK1/2 phosphorylation in cells treated with TNF-alpha | PMID 10559253; 12056906; 16375898; 22460559; 31736979; 31811262; 33139577; 35108370
- S345 phosphorylation: QARPGPQsPGSPLEE | function: activity, induced; molecular association, regulation; intracellular localization; enzymatic activity, induced; phosphorylation | process: cell growth, induced; signaling pathway regulation | protein binding: ROCK2 (induced) | PMID 16778989; 22460559; 31736979; 31811262; 33388549
- S348 phosphorylation: PGPQSPGsPLEEERQ | function: intracellular localization; enzymatic activity, induced | process: carcinogenesis, induced; cell growth, induced | note: induces NOX1 activation and ROS generation | PMID 24632950
- S359 phosphorylation: EERQTQRsKPQPAVP | domain p47_phox_C | function: activity, induced; molecular association, regulation; intracellular localization; enzymatic activity, induced; phosphorylation | protein binding: CYBA (induced) | PMID 12056906; 9857051
- S370 phosphorylation: PAVPPRPsADLILNR | domain p47_phox_C | function: activity, induced; molecular association, regulation; intracellular localization; enzymatic activity, induced; phosphorylation | process: signaling pathway regulation | protein binding: CYBA (induced) | note: regulates ERK1/2 phosphorylation in cells treated with TNF-alpha | PMID 12056906; 22460559; 9857051
- S379 phosphorylation: DLILNRCsESTKRKL | domain p47_phox_C | function: molecular association, regulation; intracellular localization; protein conformation; enzymatic activity, induced; phosphorylation | process: carcinogenesis, induced; cell growth, induced; signaling pathway regulation | protein binding: CYBA (induced); p67phox (disrupted); p40phox (disrupted); TRAF4 (induced) | note: induces NOX1 activation and ROS generation | PMID 12056906; 15657040; 16297854; 22460559; 24632950; 24970888; 7657821
